Ptk6 (MGI:MGI:99683)
GO-CAM causal activity model. Organism: Mus musculus.

Other statements:
- Ptk6 (located in nucleus) [direct assay: PMID 12833144]